NK T cell activation by Heparan Sulfate:NCR3 interaction. (Human)
Organism: Homo sapiens
Type: Gene Ontology causal activity model
Gene products: NCR3

Activities:
1. immune receptor activity, enabled by NCR3 [direct assay: PMID 15294952]
   occurs in: plasma membrane (part of mature NK T cell) [PMID 15294952]
   part of: NK T cell activation [PMID 15294952]
   small-molecule activator (+): heparan sulfate polyanion (located in plasma membrane)
Other statements:
- plasma membrane